Phosphopentomutase (gene DEOB, UniProt Q1J736, HMDBP12270); also called Phosphodeoxyribomutase

Organism: Streptococcus pyogenes MGAS10750
EC: 5.4.2.7
Specific function: Phosphotransfer between the C1 and C5 carbon atoms of pentose.
Domains: Metalloenzyme (PF01676)

Associated metabolites:
2-Deoxy-D-ribose

Pathways:
5-phospho-alpha-D-ribose 1-diphosphate biosynthesis; pentose phosphate pathway; Purine metabolism (map00230)

Gene Ontology:
Biological process: deoxyribonucleotide catabolic process; 5-phosphoribose 1-diphosphate biosynthetic process; cellular metabolic compound salvage
Cellular component: cytoplasm
Molecular function: magnesium ion binding; manganese ion binding; phosphopentomutase activity

References:
PMID 16636287